Organism: Homo sapiens

Regulation collected from pathway and interaction resources:
Signalling regulators without a cited paper, each acts on [this gene product]: CDK2 [PhosphoSite, iPTMnet]
Phosphorylation at Ser232 by CDK2 [PhosphoSite]
Phosphorylation at Ser234 by CDK2 [PhosphoSite]
Binding partners, no direction known: DHX16 [IntAct, Lit-BM-17; PMID 22365833]; NUDCD1 [HINT, IntAct, Lit-BM-17; PMID 33961781, 25036637]; PPP4C [HINT, HPRD; PMID 18715871, 27880917, 33961781]; RNPS1 [HINT, SPIKE; PMID 17353931, 33961781, 17145710]

Intercellular roles and location: intracellular, transmembrane

Target: DHX38
Identifier: Q92620
Protein name: Pre-mRNA-splicing factor ATP-dependent RNA helicase PRP16